Reaction: holo-SHMT + Thiosemicarbazide <-> Enzyme-inhibitor complex (SABIO-RK)
MetaNetX Reaction: MNXR172951

Homo sapiens: glycine hydroxymethyltransferase (EC 2.1.2.1).
  - Thiosemicarbazide + holo-SHMT => Enzyme-inhibitor complex; rate law Inhibition; pH 7, 25 °C; Kd(Thiosemicarbazide) 3.3e-05 ± 5e-06 M, concentration(Thiosemicarbazide) 3e-05 to 0.002 M, Ki(Thiosemicarbazide) 7.5e-05 ± 4.5e-05 M, reverse rate constant 0.001 ± 0.0006 s^-1, concentration(holo-SHMT) 2.5e-06 M, forward rate constant 12 ± 0.6 M^-1 s^-1